Organism: Shouchella clausii (strain KSM-K16) (Alkalihalobacillus clausii)

Sub-pathway: D-ribose 5-phosphate from beta-D-ribopyranose
Step 1 of 2: D-ribose pyranase, gene rbsD (ABC3547), UniProt Q5WC30, EC 5.4.99.62
  beta-D-ribopyranose = beta-D-ribofuranose [RHEA:25432]
  Location: Cytoplasm
  Function: Catalyzes the interconversion of beta-pyran and beta-furan forms of D-ribose.
  Evidence for the pathway: by sequence model

Pathway: D-ribose degradation (carbohydrate metabolism) in Shouchella clausii (strain KSM-K16) (Alkalihalobacillus clausii).
